Drug: Menogaril (USAN/INN)
KEGG drug D04914

## Properties
  Formula: C28H31NO10
  Exact mass: 541.1948
  Mol weight: 541.54

## Efficacy
  Antineoplastic, Topoisomerase II inhibitor

## Targets
  TOP2

## Classification
  Target-based classification of drugs > Enzymes > Isomerases (EC5) > DNA topoisomerase > TOP2

## Comment
  Anthracyclines

## Cross-references
  CAS: 71628-96-1
  PubChem: 47206671
  PDB-CCD: MNG[PDBj]
  LigandBox: D04914
  NIKKAJI: J59.177G
